# LTPG17, protease inhibitor/seed storage/lipid transfer protein family protein (Arabidopsis thaliana)

Lipid-related gene in the LIPID MAPS Proteome Database (LMP011074). Gene ID 821829. UniProt Q8GYS8.

GO function: peptidase activity (IEA)
Domains: Bifunctional inhibitor/plant lipid transfer protein/seed storage helical domain